# 4Fe-4S ferredoxin
KEGG ortholog K00205
Symbol: fwdF, fmdF

[Reactions catalysed]
- Formylmethanofuran + 2 Oxidized ferredoxin + H2O <=> Methanofuran + 2 Reduced ferredoxin + CO2 + 2 H+ (R03015)
- Formylmethanofuran + H2O <=> Formate + Methanofuran (R08060)
- Formylmethanofuran + 2 Oxidized ferredoxin + H2O <=> Methanofuran + 2 Reduced ferredoxin + CO2 + 2 H+ (R11743)

[Pathways]
- Methane metabolism (map00680)
- Metabolic pathways (map01100)
- Microbial metabolism in diverse environments (map01120)
- Carbon metabolism (map01200)

[Modules]
- Methanogenesis, CO2 => methane (M00567)

[Cross-references]
- COG: COG1145
- GO: 0018493

[References]
- Hochheimer A et al. The tungsten formylmethanofuran dehydrogenase from Methanobacterium thermoautotrophicum contains sequence motifs characteristic for enzymes containing molybdopterin dinucleotide. Eur J Biochem 234:910-20 (1995) PMID:8575452
- Vorholt JA et al. A polyferredoxin with eight [4Fe-4S] clusters as a subunit of molybdenum formylmethanofuran dehydrogenase from Methanosarcina barkeri. Eur J Biochem 236:309-17 (1996) PMID:8617280
